Increased, cholestasis
Key event 1059, AOP-Wiki

Level of organisation: Organ
Organ: bile duct
Component: object cholestasis (D002779), action occurrence
Upstream events: Increased, PPAR-alpha activation; Decreased, bile flow
Downstream events: prolonged, elevation of serun CCK

Part of:
- PPARalpha activation leading to pancreatic acinar tumors in the rat and mouse (AOP 166, as key event)